PHLPP1 (Homo sapiens): relations recorded in PhosphoSitePlus

PHLPP1 has its phosphorylation controlled by CDK1 [PMID 21712546, 21983960, 22115753, 23186163, 23312004, 23749302 and 6 more]; CSNK1A1 [PMID 19797085]; GSK3B [PMID 19797085].